EC 3.6.1.27: undecaprenyl-diphosphate phosphatase (BRENDA) (part 2 of 2)
Reaction: ditrans,octacis-undecaprenyl diphosphate + H2O = ditrans,octacis-undecaprenyl phosphate + phosphate

Gasiorowski, E.; Auger, R.; Tian, X.; Hicham, S.; Ecobichon, C.; Roure, S.; Douglass, M.V.; Trent, M.S.; Mengin-Lecreulx, D.; Touze, T.; Boneca, I.G. HupA, the main undecaprenyl pyrophosphate and phosphatidylglycerol phosphate phosphatase in Helicobacter pylori is essential for colonization of the stomach (2019), PLoS Pathog., 15, e1007972 .
Organisms: Helicobacter pylori, Helicobacter pylori N6
Substrates and products: diacylglycerol diphosphate + H2O -> diacylglycerol phosphate + phosphate [Helicobacter pylori, Helicobacter pylori N6]; farnesyl diphosphate + H2O -> farnesyl phosphate + phosphate [Helicobacter pylori, Helicobacter pylori N6]; isopentenyl diphosphate + H2O -> isopentenyl phosphate + phosphate [Helicobacter pylori, Helicobacter pylori N6]; no activity with phosphatidic acid [Helicobacter pylori, Helicobacter pylori N6]; phosphatidylglycerol phosphate + H2O -> phosphatidylglycerol + phosphate [Helicobacter pylori, Helicobacter pylori N6]
Specific activity: 0.958 µmol/min/mg (with phosphatidylglycerol phosphate as substrate, at pH 7.4 and 37°C) [Helicobacter pylori]; 6.019 µmol/min/mg (with isopentenyl diphosphate as substrate, at pH 7.4 and 37°C) [Helicobacter pylori]; 6.039 µmol/min/mg (with undecaprenyl diphosphate as substrate, at pH 7.4 and 37°C) [Helicobacter pylori]; 24.084 µmol/min/mg (with diacylglycerol diphosphate as substrate, at pH 7.4 and 37°C) [Helicobacter pylori]; 160.406 µmol/min/mg (with farnesyl diphosphate as substrate, at pH 7.4 and 37°C) [Helicobacter pylori]
Function: physiological function (the enzyme is essential in vivo for stomach colonization and is also involved in cationic antimicrobial peptide resistance) [Helicobacter pylori]
Localisation: membrane [Helicobacter pylori]
Subunits: x * 25800, SDS-PAGE [Helicobacter pylori]
pH optimum: 5 [Helicobacter pylori]
Cloning: expressed in Escherichia coli C43(DE3) cells [Helicobacter pylori]
Purification: Ni-NTA agarose bead chromatography [Helicobacter pylori]
Names used: C55-PP pyrophosphatase [Helicobacter pylori]; HP0851 [Helicobacter pylori]; HupA [Helicobacter pylori]; undecaprenyl pyrophosphate phosphatase [Helicobacter pylori]; UppP [Helicobacter pylori]

Chang, H.Y.; Chou, C.C.; Wu, M.L.; Wang, A.H.J. Expression, purification and enzymatic characterization of undecaprenyl pyrophosphate phosphatase from Vibrio vulnificus (2017), Protein Expr. Purif., 133, 121-131 .
Organisms: Vibrio vulnificus
Protein: A0A087INM7
Natural substrates and products: undecaprenyl diphosphate + H2O -> undecaprenyl phosphate + phosphate
Substrates and products: farnesyl diphosphate + H2O -> farnesyl phosphate + phosphate
Metals and ions: Co2+ (about 130% activity at 10 mM); not affected by Mg2+
Activators (+): n-dodecyl beta-D-maltoside (the enzyme presents high activity, greater than 90%, with 0.02-1% (v/v) n-dodecyl beta-D-maltoside)
Inhibitors (-): bacitracin; Ca2+ (about less than 10% residual activity at 10 mM); Cu2+ (complete inhibition at 10 mM); EDTA (complete inhibition at 0.001 mM); Mn2+ (about 90% residual activity at 10 mM); Zn2+ (about less than 10% residual activity at 10 mM)
KM: 0.00846 mM for farnesyl diphosphate (mutant enzyme S167A, at pH 7.5 and 37°C); 0.0106 mM for farnesyl diphosphate (wild type enzyme, at pH 7.5 and 37°C); 0.01127 mM for farnesyl diphosphate (mutant enzyme S23A, at pH 7.5 and 37°C)
kcat: 0.52 s-1 for farnesyl diphosphate (mutant enzyme S167A, at pH 7.5 and 37°C); 1.67 s-1 for farnesyl diphosphate (mutant enzyme S23A, at pH 7.5 and 37°C); 2.3 s-1 for farnesyl diphosphate (wild type enzyme, at pH 7.5 and 37°C)
Localisation: membrane
Variants: E17A (inactive); G163A (inactive); G163R (the mutation leads to no protein expression at all); G168A (the mutation leads to no protein expression at all); H26A (inactive); Q13A (inactive); R166A (inactive); S165A (inactive); S167A (the mutant shows 34% of wild type activity); S22A (the mutant shows less than 1.3% of wild type activity); S23A (the mutant shows 65% of wild type activity)
Subunits: x * 25000, SDS-PAGE
pH optimum: 7.5-8.5
pH range: 6-9 (the mutant shows more than 50% activity between pH 6.0 and 9.0)
Cloning: expressed in Escherichia coli C41 (DE3) cells
Purification: Ni-NTA column chromatography
Names used: undecaprenyl pyrophosphate phosphatase; UppP